Type: microRNA
Organism: Homo sapiens

Targets:
[this microRNA] represses the expression of MECP2 by post transcriptional regulation (indirect). PMID 23132946

Regulator: miR-132
Identifier: URS00001F4E81_9606